KIF20B (Homo sapiens): relations recorded in PhosphoSitePlus

KIF20B has its phosphorylation controlled by CDK1 [PMID 11470801, 23312004].